CETN1
Type: protein
Organism: Homo sapiens
Identifier: Q12798
Protein name: Centrin-1

Curated causal relations that act on it:
- CCP110 (Centriolar coiled-coil protein of 110 kDa) up-regulates the activity of CETN1 by binding.
  Evidence (PMID 16760425; Homo sapiens): We report that CP110 interacts with two different Ca2+-binding proteins, calmodulin (CaM) and centrin, in vivo. our data demonstrate a functional role for CaM binding to CP110 and suggest that CP110 cooperates with CaM and centrin to regulate progression through cytokinesis.
- PCM1 (Pericentriolar material 1 protein) up-regulates CETN1 by relocalization.
  Evidence (PMID 12403812; Homo sapiens): Rna silencing of pcm-1 leads to reduced assembly of centrin, pericentrin, and ninein at the centrosome